Reactions recorded in ECMDB (Escherichia coli K-12 MG1655)

Water + N10-Formyl-THF => Hydrogen ion + Tetrahydrofolic acid + Formic acid; enzyme: formylthfdeformyl-cplx
Phosphoenolpyruvic acid + N-Acetyl-D-glucosamine => N-Acetyl-D-Glucosamine 6-Phosphate + Pyruvic acid (PMID 21988831); enzyme: b2417 and b1101 and b2415 and b2416
Phosphoenolpyruvic acid + D-Glucose => Glucose 6-phosphate + Pyruvic acid (PMID 21988831); enzyme: b2417 and b1101 and b2415 and b2416
Phosphoenolpyruvic acid + N-Acetyl-D-glucosamine => N-Acetyl-D-Glucosamine 6-Phosphate + Pyruvic acid (PMID 21988831); enzyme: b0679 and b2415 and b2416
a β-D-galactoside + Acetyl-CoA <=> a 6-acetyl-β-D-galactoside + Coenzyme A; enzyme: galactoacetyltran-cplx
GDP-α-D-glucose + Water => Hydrogen ion + b-D-Glucose + Guanosine diphosphate; enzyme: cplx0-7712
Guanosine diphosphate mannose => Water + GDP-4-Dehydro-6-deoxy-D-mannose; enzyme: gdpmandehydra-cplx
Hydrogen ion + Glucose 1-phosphate + Adenosine triphosphate => ADP-Glucose + Pyrophosphate; enzyme: gluc1padenyltrans-cplx
L-Cysteine + SufSE sulfur acceptor complex => L-Alanine + SufSE with bound sulfur (PMID 21988831); enzyme: b1679 and b1680
Gluconolactone + Water => Hydrogen ion + Gluconic acid; enzyme: gluconolact-monomer
Glucosamine 6-phosphate + Water <=> Hydrogen ion + Fructose 6-phosphate + Ammonia; enzyme: glucosamine-6-p-deamin-cplx
Water + Glucose 1-phosphate => Phosphate + D-glucose; enzyme: eg11850-monomer
Water + Glucose 1-phosphate => Phosphate + D-glucose; enzyme: glucose-1-phosphat-cplx
Myo-inositol hexakisphosphate + Water => D-myo-inositol (1,2,4,5,6)-pentakisphosphate + Phosphate; enzyme: glucose-1-phosphat-cplx
[2Fe-1S] desulfurated iron-sulfur cluster + Adenosine triphosphate + Water + SufBCD scaffold complex + SufSE with bound sulfur => ADP + 5 Hydrogen ion + Phosphate + SufBCD with bound [2Fe-2S] cluster + SufSE sulfur acceptor complex (PMID 21988831); enzyme: b1683 and b1682 and b1681 and b1679 and b1680
L-Glutamate + NADP <= Hydrogen ion + L-Glutamine + Oxoglutaric acid + NADPH; enzyme: glutamatesyn-cplx
L-Glutamate + Water + NADP <=> Hydrogen ion + Oxoglutaric acid + Ammonia + NADPH; enzyme: glutamatesyn-cplx
Phosphoribulosylformimino-AICAR-P + L-Glutamine => Hydrogen ion + L-Glutamate + D-Erythro-imidazole-glycerol-phosphate + AICAR; enzyme: glutamidotrans-cplx
L-Glutamine + Water => Hydrogen ion + L-Glutamate + Ammonia; enzyme: cplx0-7694
L-Glutamine + Water => Hydrogen ion + L-Glutamate + Ammonia; enzyme: cplx0-7695
L-Glutamine + Water => Hydrogen ion + L-Glutamate + Ammonia; enzyme: glutaminb-cplx
L-Glutamine + Water => Hydrogen ion + L-Glutamate + Ammonia; enzyme: glutamina-cplx
Ammonia + L-Glutamate + Adenosine triphosphate => L-Glutamine + ADP + Phosphate; enzyme: glutaminesyn-oligomer
Glutathione + NADP <= Glutathione disulfide + NADPH + Hydrogen ion; enzyme: glutathione-reduct-nadph-cplx
Glycine + gamma-Glutamylcysteine + Adenosine triphosphate => Hydrogen ion + Glutathione + Phosphate + ADP; enzyme: glutathione-syn-cplx
Hydrogen ion + L-Glutamate => Carbon dioxide + gamma-Aminobutyric acid; enzyme: glutdecarboxb-cplx
Hydrogen ion + L-Glutamate => Carbon dioxide + gamma-Aminobutyric acid; enzyme: glutdecarboxa-cplx
FADH2 + 2 Hydrogen ion + SufBCD with two bound [2Fe-2S] clusters => FAD + SufBCD with bound [4Fe-4S] cluster (PMID 21988831); enzyme: b1683 and b1682 and b1681
L-Glutamate + Water + NADP <=> Hydrogen ion + Oxoglutaric acid + Ammonia + NADPH; enzyme: gdha-cplx
L-Glutamic-gamma-semialdehyde + Phosphate + NADP <= L-Glutamic acid 5-phosphate + NADPH + Hydrogen ion; enzyme: glutsemialdehydrog-cplx
NAD(P)+ + Glycerol 3-phosphate <= NAD(P)H + Dihydroxyacetone phosphate + Hydrogen ion; enzyme: glyc3pdehydrogbiosyn-cplx
Glycerol + Adenosine triphosphate => Hydrogen ion + Glycerol 3-phosphate + ADP; enzyme: glycerol-kin-cplx
4 Hydrogen ion + SufBCD with bound [2Fe-2S] cluster => [2Fe-2S] iron-sulfur cluster + SufBCD scaffold complex (PMID 21988831); enzyme: b1684 and b1683 and b1682 and b1681
4 Hydrogen ion + SufBCD with bound [4Fe-4S] cluster => [4Fe-4S] iron-sulfur cluster + SufBCD scaffold complex (PMID 21988831); enzyme: b1684 and b1683 and b1682 and b1681
Water + NAD + Glycolaldehyde => Hydrogen ion + NADH + Glycolic acid; enzyme: ald-cplx
an oxidized electron acceptor + Glycolic acid => a reduced electron acceptor + Glyoxylic acid; enzyme: cplx0-7458
Glycogen + Phosphate <=> a limit dextrin + Glucose 1-phosphate; enzyme: glycophosphoryl-cplx
Hydrogen ion + Glyoxylic acid => Carbon dioxide + Tartronate semialdehyde; enzyme: glyocarbolig-cplx
S-Lactoylglutathione <= Pyruvaldehyde + Glutathione; enzyme: glyoxi-cplx
D-Lactic acid + Hydrogen ion <= Pyruvaldehyde + Water; enzyme: cplx0-861
Glutathionylspermidine + Water => Glutathione + Spermidine; enzyme: gsp-cplx
Spermidine + Glutathione + Adenosine triphosphate => Hydrogen ion + Glutathionylspermidine + ADP + Phosphate; enzyme: gsp-cplx
1-chloro-2,4-dinitrobenzene + Glutathione <=> Hydrogen ion + 2,4-dinitrophenyl-S-glutathione + Chloride; enzyme: g7193-monomer
1-chloro-2,4-dinitrobenzene + Glutathione <=> Hydrogen ion + 2,4-dinitrophenyl-S-glutathione + Chloride; enzyme: gst-cplx
Water + Guanosine triphosphate => Hydrogen ion + Pyrophosphate + 2,5-Diamino-6-hydroxy-4-(5-phosphoribosylamino)pyrimidine + Formic acid; enzyme: gtp-cyclohydro-ii-cplx
7,8-Dihydroneopterin => Glycolaldehyde + 6-Hydroxymethyl dihydropterin; enzyme: cplx0-3936
Hydrocinnamic acid + NADH + Oxygen + Hydrogen ion => cis-3-(Carboxy-ethyl)-3,5-cyclo-hexadiene-1,2-diol + NAD; enzyme: hcamulti-cplx
histidinal + NAD + Water => Hydrogen ion + L-Histidine + NADH; enzyme: histdehyd-cplx
L-Histidinol + NAD => Hydrogen ion + histidinal + NADH; enzyme: histdehyd-cplx
Imidazole acetol-phosphate + L-Glutamate <=> Histidinol phosphate + Oxoglutaric acid; enzyme: histphostrans-cplx
Histidinol phosphate + Water => L-Histidinol + Phosphate; enzyme: imidhistid-cplx
D-Erythro-imidazole-glycerol-phosphate => Imidazole acetol-phosphate + Water; enzyme: imidhistid-cplx
Phosphoenolpyruvic acid + D-Glucose => Glucose 6-phosphate + Pyruvic acid (PMID 21988831); enzyme: b2417 and b1621 and b2415 and b2416
Phosphoenolpyruvic acid + D-Maltose => Maltose 6'-phosphate + Pyruvic acid (PMID 21988831); enzyme: b2417 and b1621 and b2415 and b2416
Phosphoenolpyruvic acid + D-Glucose => Glucose 6-phosphate + Pyruvic acid (PMID 21988831); enzyme: b1817 and b1818 and b1819 and b2415 and b2416
Phosphoenolpyruvic acid + D-Mannose => Mannose 6-phosphate + Pyruvic acid (PMID 21988831); enzyme: b1817 and b1818 and b1819 and b2415 and b2416
Phosphoenolpyruvic acid + D-Fructose => Fructose 6-phosphate + Pyruvic acid (PMID 21988831); enzyme: b1817 and b1818 and b1819 and b2415 and b2416
Phosphoenolpyruvic acid + N-Acetylmannosamine => N-Acetyl-D-mannosamine 6-phosphate + Pyruvic acid (PMID 21988831); enzyme: b1817 and b1818 and b1819 and b2415 and b2416
Phosphoenolpyruvic acid + Glucosamine => Glucosamine 6-phosphate + Pyruvic acid (PMID 21988831); enzyme: b1817 and b1818 and b1819 and b2415 and b2416
L-Homoserine + Adenosine triphosphate => Hydrogen ion + O-Phosphohomoserine + ADP; enzyme: homoserkin-cplx